MNXR149536: abietinol,[reduced NADPH---hemoprotein reductase]:oxygen oxidoreductase (18-hydroxylating)

Reaction: abieta-7,13-dien-18-al + [Oxidized NADPH---hemoprotein reductase] + 2 H2O = [Reduced NADPH---hemoprotein reductase] + abieta-7,13-dien-18-ol + O2
Not balanced or not checked.
EC numbers: 1.14.14.145 (abieta-7,13-dien-18-ol hydroxylase)

The same reaction in each source database:
- KEGG R06354 (abietinol,[reduced NADPH---hemoprotein reductase]:oxygen oxidoreductase (18-hydroxylating)): Abietinol + [Reduced NADPH---hemoprotein reductase] + Oxygen <=> Abietal + [Oxidized NADPH---hemoprotein reductase] + 2 H2O
